# Saturated fatty acids

SwissLipids class SLM:000389800.
Abbreviation: SFA
Parent class: Fatty acids
ChEBI: CHEBI:58953
Lipid structures in the class: 52